Equation: 4 Fe(II)-[cytochrome c] + O2 + 8 H(+)(in) = 4 Fe(III)-[cytochrome c] + 2 H2O + 4 H(+)(out)
Participants:
- 4 x Fe(II)-[cytochrome c]: GENERIC:10350; reactive part Fe(2+) (CHEBI:29033)
- O2 [dioxygen]: CHEBI:15379; formula O2, charge 0; SMILES O=O
- 8 x H(+) [hydron] (inside): CHEBI:15378; formula H, charge 1; SMILES [H+]
- 4 x Fe(III)-[cytochrome c]: GENERIC:14399; reactive part Fe(3+) (CHEBI:29034)
- 4 x H(+) [hydron] (outside): CHEBI:15378; formula H, charge 1; SMILES [H+]
- 2 x H2O [water]: CHEBI:15377; formula H2O, charge 0; SMILES O
Reaction SMILES (left to right): [Fe+2].[Fe+2].[Fe+2].[Fe+2].O=O.[H+].[H+].[H+].[H+].[H+].[H+].[H+].[H+]>>[Fe+3].[Fe+3].[Fe+3].[Fe+3].[H]O[H].[H]O[H].[H+].[H+].[H+].[H+]
Status: approved, transport across a membrane, chemically balanced.

- Leggadina forresti (Forrest's mouse) (Pseudomys forresti): MT-CO2 (Q38S05; physiological direction left-to-right; by similarity)
- Leishmania tarentolae (Sauroleishmania tarentolae): COI (P14544; physiological direction left-to-right; by similarity); (P14545; physiological direction left-to-right; by similarity); (P14546; physiological direction left-to-right; by similarity)
- Lemniscomys barbarus (Barbary striped grass mouse): MT-CO2 (Q38S02; physiological direction left-to-right; by similarity)
- Lemur catta (Ring-tailed lemur): MT-CO2 (P98035; physiological direction left-to-right; by similarity); MT-CO3 (Q8LX26; physiological direction left-to-right; by similarity); MT-CO1 (Q8LX30; physiological direction left-to-right; by similarity)
- Leopoldamys sabanus (Long-tailed giant rat): MT-CO2 (Q38S00; physiological direction left-to-right; by similarity)
- Lepisosteus oculatus (Spotted gar): mt-co1 (P29647; physiological direction left-to-right; by similarity); mt-co2 (P29659; physiological direction left-to-right; by similarity)
- Litocranius walleri (Gerenuk): MT-CO3 (O47700; physiological direction left-to-right; by similarity)
- Locusta migratoria (Migratory locust): COII (P14573; physiological direction left-to-right; by similarity); COIII (P14574; physiological direction left-to-right; by similarity); COI (Q36421; physiological direction left-to-right; by similarity)
- Lodderomyces parapsilosis (Yeast) (Candida parapsilosis): COX3 (Q34214; physiological direction left-to-right; by similarity)
- Loligo forbesii (Veined squid): COI (Q9TGE6; physiological direction left-to-right; by similarity)
- Lophuromys flavopunctatus (Yellow-spotted brush-furred rat): MT-CO2 (Q38S47; physiological direction left-to-right; by similarity)
- Loxodonta africana (African elephant): MT-CO3 (Q2I3F5; physiological direction left-to-right; by similarity); MT-CO2 (Q9TA26; physiological direction left-to-right; by similarity); MT-CO1 (Q9TA27; physiological direction left-to-right; by similarity)
- Lumbricus terrestris (Common earthworm): COI (Q34941; physiological direction left-to-right; by similarity); COIII (Q34943; physiological direction left-to-right; by similarity); COII (Q37545; physiological direction left-to-right; by similarity)
- Lupulella adusta (Side-striped jackal) (Canis adustus): MT-CO2 (O47667; physiological direction left-to-right; by similarity)
- Lycalopex culpaeus (Culpeo fox) (Pseudalopex culpaeus): MT-CO2 (O47676; physiological direction left-to-right; by similarity)
- Lycalopex griseus (Argentine gray fox) (Pseudalopex griseus): MT-CO2 (O48267; physiological direction left-to-right; by similarity)
- Lycalopex gymnocercus (Pampas fox) (Pseudalopex gymnocercus): MT-CO2 (O47677; physiological direction left-to-right; by similarity)
- Lycalopex sechurae (Sechuran desert fox) (Pseudalopex sechurae): MT-CO2 (O47678; physiological direction left-to-right; by similarity)
- Lycalopex vetulus (Hoary fox) (Pseudalopex vetulus): MT-CO2 (Q7J6G2; physiological direction left-to-right; by similarity)
- Lycaon pictus (African wild dog) (Cape hunting dog): MT-CO2 (O47674; physiological direction left-to-right; by similarity)
- Lycodon semicarinatus (Ryukyu odd-tooth snake) (Eumesodon semicarinatus): MT-CO1 (O79548; physiological direction left-to-right; by similarity); MT-CO2 (O79549; physiological direction left-to-right; by similarity); MT-CO3 (O79552; physiological direction left-to-right; by similarity)
- Macaca fascicularis (Crab-eating macaque) (Cynomolgus monkey): MT-CO2 (P11948; physiological direction left-to-right; by similarity)
- Macaca mulatta (Rhesus macaque): MT-CO2 (P98038; physiological direction left-to-right; by similarity)
- Macrotus californicus (Californian leaf-nosed bat): MT-CO2 (Q37548; physiological direction left-to-right; by similarity)
- Madoqua guentheri (Guenther's dik-dik): MT-CO3 (O47699; physiological direction left-to-right; by similarity)
- Malacomys longipes (Big-eared swamp rat): MT-CO2 (Q38RZ7; physiological direction left-to-right; by similarity)
- Malacothrix typica (Long-eared mouse) (Gerbil mouse): MT-CO2 (Q37547; physiological direction left-to-right; by similarity)
- Mammuthus primigenius (Siberian woolly mammoth): MT-CO3 (Q38PR6; physiological direction left-to-right; by similarity); MT-CO2 (Q38PR9; physiological direction left-to-right; by similarity); MT-CO1 (Q38PS0; physiological direction left-to-right; by similarity)
- Mandrillus leucophaeus (Drill) (Papio leucophaeus): MT-CO2 (P98037; physiological direction left-to-right; by similarity)
- Marchantia polymorpha (Common liverwort) (Marchantia aquatica): COX1 (P26856; physiological direction left-to-right; by similarity); COX2 (P26857; physiological direction left-to-right; by similarity); COX3 (P26858; physiological direction left-to-right; by similarity)
- Maudiozyma exigua (Yeast) (Kazachstania exigua): COX2 (P43377; physiological direction left-to-right; by similarity)
- Maxomys bartelsii (Bartels's Javan maxomys) (Bartels's spiny rat): MT-CO2 (Q38RZ2; physiological direction left-to-right; by similarity)
- Maxomys surifer (Indomalayan maxomys) (Red spiny rat): MT-CO2 (Q38RY9; physiological direction left-to-right; by similarity)
- Megalops atlanticus (Tarpon) (Clupea gigantea): mt-co1 (P29648; physiological direction left-to-right; by similarity); mt-co2 (P29660; physiological direction left-to-right; by similarity)
- Meriones shawi (Shaw's jird): MT-CO2 (Q38S59; physiological direction left-to-right; by similarity)
- Metridium senile (Brown sea anemone) (Frilled sea anemone): COIII (O47491; physiological direction left-to-right; by similarity); COII (O47496; physiological direction left-to-right; by similarity); COI (Q35101; physiological direction left-to-right; by similarity)
- Micaelamys namaquensis (Namaqua rock rat) (Aethomys namaquensis): MT-CO2 (Q38S41; physiological direction left-to-right; by similarity)
- Microcebus tavaratra (Northern rufous mouse lemur): MT-CO2 (Q7IKU8; physiological direction left-to-right; by similarity)
- Microtus pennsylvanicus (Meadow vole): MT-CO2 (P24988; physiological direction left-to-right; by similarity)
- Mus musculus (Mouse): Mtco1 (P00397; physiological direction left-to-right; by similarity); Mt-co2 (P00405; physiological direction left-to-right; by similarity); mt-Co3 (P00416; physiological direction left-to-right; by similarity)
- Mycobacterium bovis (strain ATCC BAA-935 / AF2122/97): ctaD (P63853); ctaC (P63855); ctaE (P63857); ctaF (P64948)
- Mycobacterium leprae (strain TN): ctaE (O69582); ctaD (Q9CBQ5); ctaF (Q9CCF0); ctaC (Q9CCF1)
- Mycobacterium tuberculosis (strain ATCC 25618 / H37Rv): ctaF (P9WP45); ctaE (P9WP67); ctaC (P9WP69); ctaD (P9WP71)
- Mycobacterium tuberculosis (strain CDC 1551 / Oshkosh): ctaF (P9WP44); ctaE (P9WP66); ctaC (P9WP68); ctaD (P9WP70)
- Mycolicibacterium paratuberculosis (strain ATCC BAA-968 / K-10) (Mycobacterium paratuberculosis): ctaD (Q73VC3); ctaC (Q73YL5); ctaF (Q73YL6); ctaE (Q73YM3)
- Mycosarcoma maydis (Corn smut fungus) (Ustilago maydis): COX3 (Q0H8X4; physiological direction left-to-right; by similarity); COX1 (Q0H8Y4; physiological direction left-to-right; by similarity); COX2 (Q0H8Y7; physiological direction left-to-right; by similarity)
- Mytilus edulis (Blue mussel): COI (P41774; physiological direction left-to-right; by similarity); COIII (P41775; physiological direction left-to-right; by similarity); COII (Q00227; physiological direction left-to-right; by similarity)
- Myxine glutinosa (Atlantic hagfish): MT-CO1 (O21079; physiological direction left-to-right; by similarity); MT-CO3 (O63915; physiological direction left-to-right; by similarity); MT-CO2 (Q9G2X2; physiological direction left-to-right; by similarity)
- Nanger dama (Dama gazelle) (Gazella dama): MT-CO3 (O48374; physiological direction left-to-right; by similarity)
- Nanger granti (Grant's gazelle) (Gazella granti): MT-CO3 (P68088; physiological direction left-to-right; by similarity)
- Nanger soemmerringii (Soemmerring's gazelle) (Gazella soemmerringii): MT-CO3 (P68089; physiological direction left-to-right; by similarity)
- Neotamias bulleri (Buller's chipmunk) (Tamias bulleri): MT-CO2 (Q7IZ16; physiological direction left-to-right; by similarity)
- Neotamias cinereicollis (Gray-collared chipmunk) (Tamias cinereicollis): MT-CO2 (Q7IZ14; physiological direction left-to-right; by similarity)
- Neotragus moschatus (Suni): MT-CO3 (O47698; physiological direction left-to-right; by similarity)
- Neurospora crassa (strain ATCC 24698 / 74-OR23-1A / CBS 708.71 / DSM 1257 / FGSC 987): cox-2 (P00411; physiological direction left-to-right; by similarity); cox-3 (P00422; physiological direction left-to-right; by similarity); cox-1 (P03945; physiological direction left-to-right; by similarity)
- Niviventer culturatus (Oldfield white-bellied rat): MT-CO2 (Q38RY6; physiological direction left-to-right; by similarity)
- Nocardia farcinica (strain IFM 10152): ctaD1 (Q5YRP8); ctaE (Q5YZ19); ctaF (Q5YZ36); ctaC (Q5YZ37); ctaD2 (Q5Z0K2)
- Nothoprocta perdicaria (Chilean tinamou) (Crypturus perdicarius): MT-CO1 (O03539; physiological direction left-to-right; by similarity); MT-CO2 (O03892; physiological direction left-to-right; by similarity)
- Nyctereutes procyonoides (Raccoon dog) (Canis procyonoides): MT-CO2 (O47675; physiological direction left-to-right; by similarity)
- Nycticebus coucang (Malaysian slow loris) (Tardigradus coucang): MT-CO2 (P98039; physiological direction left-to-right; by similarity)
- Octopus vulgaris (Common octopus): COI (Q9G6J1; physiological direction left-to-right; by similarity)
- Oenomys hypoxanthus (Rufous-nosed rat): MT-CO2 (Q38RY0; physiological direction left-to-right; by similarity)
- Oenothera berteroana (Bertero's evening primrose): COX2 (P05490; physiological direction left-to-right; by similarity); COX1 (P08743; physiological direction left-to-right; by similarity); COX3 (P08745; physiological direction left-to-right; by similarity)
- Oncopeltus fasciatus (Large milkweed bug): COII (P29876; physiological direction left-to-right; by similarity)
- Oncorhynchus clarkii (Cutthroat trout) (Salmo clarkii): mt-co3 (P20684; physiological direction left-to-right; by similarity)
- Oncorhynchus masou (Cherry salmon) (Masu salmon): mt-co3 (P69217; physiological direction left-to-right; by similarity)
- Oncorhynchus mykiss (Rainbow trout) (Salmo gairdneri): mt-co1 (P48170; physiological direction left-to-right; by similarity); mt-co2 (P48171; physiological direction left-to-right; by similarity); mt-co3 (P48172; physiological direction left-to-right; by similarity)
- Oncorhynchus nerka (Sockeye salmon) (Salmo nerka): mt-co3 (P69218; physiological direction left-to-right; by similarity)
- Ornithorhynchus anatinus (Duckbill platypus): MT-CO1 (Q36452; physiological direction left-to-right; by similarity); MT-CO3 (Q36455; physiological direction left-to-right; by similarity); MT-CO2 (Q37718; physiological direction left-to-right; by similarity)
- Orthogeomys grandis (Giant pocket gopher): MT-CO1 (Q6EGI2; physiological direction left-to-right; by similarity)
- Oryctolagus cuniculus (Rabbit): MT-CO1 (O79429; physiological direction left-to-right; by similarity); MT-CO3 (O79433; physiological direction left-to-right; by similarity); MT-CO2 (P98049; physiological direction left-to-right; by similarity)
- Oryza sativa subsp. indica (Rice): COX3 (P14852; physiological direction left-to-right; by similarity)
- Oryza sativa subsp. japonica (Rice): COX2 (P04373; physiological direction left-to-right; by similarity); COX1 (P14578; physiological direction left-to-right; by similarity)
- Osphranter robustus (Wallaroo) (Macropus robustus): MT-CO1 (P92661; physiological direction left-to-right; by similarity); MT-CO2 (P92662; physiological direction left-to-right; by similarity); MT-CO3 (P92665; physiological direction left-to-right; by similarity)
- Ostrinia nubilalis (European corn borer) (Pyralis nubilalis): COI (Q9B840; physiological direction left-to-right; by similarity)
- Ourebia ourebi (Oribi): MT-CO3 (O47695; physiological direction left-to-right; by similarity)
- Ovis aries (Sheep): MT-CO3 (O21619; physiological direction left-to-right; by similarity); MT-CO1 (O78749; physiological direction left-to-right; by similarity); MT-CO2 (O78750; physiological direction left-to-right; by similarity)
- Pan paniscus (Pygmy chimpanzee) (Bonobo): MT-CO2 (P26457; physiological direction left-to-right; by similarity); MT-CO3 (Q9T9W8; physiological direction left-to-right; by similarity); MT-CO1 (Q9T9X0; physiological direction left-to-right; by similarity)
- Pan troglodytes (Chimpanzee): MT-CO2 (P50690; physiological direction left-to-right; by similarity); MT-CO3 (Q9T9V9; physiological direction left-to-right; by similarity); MT-CO1 (Q9T9W1; physiological direction left-to-right; by similarity)
- Pantodon buchholzi (Freshwater butterflyfish): mt-co1 (P29649; physiological direction left-to-right; by similarity)
- Papio anubis (Olive baboon): MT-CO2 (P68297; physiological direction left-to-right; by similarity)
- Papio hamadryas (Hamadryas baboon): MT-CO2 (P68298; physiological direction left-to-right; by similarity); MT-CO3 (Q9ZXX8; physiological direction left-to-right; by similarity); MT-CO1 (Q9ZXY2; physiological direction left-to-right; by similarity)
- Pappogeomys bulleri (Buller's pocket gopher): MT-CO1 (Q6EGI0; physiological direction left-to-right; by similarity)
- Paracentrotus lividus (Common sea urchin): COI (P12700; physiological direction left-to-right; by similarity); COII (P12701; physiological direction left-to-right; by similarity); COIII (P12702; physiological direction left-to-right; by similarity)
- Paracoccus denitrificans: ctaE (P06030); ctaDI (P08305); ctaC (P08306); ctaH (P77921); ctaDII (P98002)
- Paracoccus versutus (Thiobacillus versutus): ctaD (Q00502)
- Paramecium primaurelia: COII (P08748; physiological direction left-to-right; by similarity)
- Paramecium tetraurelia: COI (P05489; physiological direction left-to-right; by similarity); COII (P08749; physiological direction left-to-right; by similarity)
- Patiria pectinifera (Starfish) (Asterina pectinifera): COI (Q33820; physiological direction left-to-right; by similarity); COIII (Q33824; physiological direction left-to-right; by similarity); COII (Q37411; physiological direction left-to-right; by similarity)
- Pecten maximus (King scallop) (Pilgrim's clam): COI (Q96000; physiological direction left-to-right; by similarity)
- Pelea capreolus (Grey rhebok) (Antilopa capreolus): MT-CO3 (O47692; physiological direction left-to-right; by similarity)
- Pelomedusa subrufa (African side-necked turtle): MT-CO1 (O79672; physiological direction left-to-right; by similarity); MT-CO2 (O79673; physiological direction left-to-right; by similarity); MT-CO3 (O79676; physiological direction left-to-right; by similarity)
- Periplaneta americana (American cockroach) (Blatta americana): COII (P29877; physiological direction left-to-right; by similarity)
- Perognathus flavus (Silky pocket mouse): MT-CO2 (Q37595; physiological direction left-to-right; by similarity)
- Petromyzon marinus (Sea lamprey): MT-CO1 (Q35536; physiological direction left-to-right; by similarity); MT-CO3 (Q35539; physiological direction left-to-right; by similarity); MT-CO2 (Q37604; physiological direction left-to-right; by similarity)
- Phoca vitulina (Harbor seal): MT-CO1 (Q00527; physiological direction left-to-right; by similarity); MT-CO2 (Q00528; physiological direction left-to-right; by similarity); MT-CO3 (Q00529; physiological direction left-to-right; by similarity)
- Phyllostomus hastatus (Greater spear-nosed bat): MT-CO2 (Q37596; physiological direction left-to-right; by similarity)
- Phytophthora megasperma (Potato pink rot fungus): COX1 (Q02211; physiological direction left-to-right; by similarity); COX2 (Q02212; physiological direction left-to-right; by similarity)
- Pisaster ochraceus (Ochre sea star) (Asterias ochracea): COI (P25001; physiological direction left-to-right; by similarity); COII (P25002; physiological direction left-to-right; by similarity); COIII (P25003; physiological direction left-to-right; by similarity)
- Pisum sativum (Garden pea) (Lathyrus oleraceus): COX2 (P08744; physiological direction left-to-right; by similarity); COX1 (P12786; physiological direction left-to-right; by similarity)
- Planctoteuthis danae (Oceanic squid) (Valbyteuthis danae): COI (Q9TGD8; physiological direction left-to-right; by similarity)
- Plasmodium berghei: COI (O99252; physiological direction left-to-right; by similarity)
- Plasmodium chabaudi: COI (O99255; physiological direction left-to-right; by similarity)
- Plasmodium falciparum: MT-CO1 (Q02766; physiological direction left-to-right; by similarity)
- Plasmodium vivax: COIII (Q36675; physiological direction left-to-right; by similarity)
- Pneumocystis carinii: (P29163; physiological direction left-to-right; by similarity)
- Podospora anserina (strain S / ATCC MYA-4624 / DSM 980 / FGSC 10383) (Pleurage anserina): COI (P20681; physiological direction left-to-right; by similarity); COII (P20682; physiological direction left-to-right; by similarity); COIII (Q02654; physiological direction left-to-right; by similarity)
- Polyodon spathula (North American paddlefish) (Squalus spathula): mt-co1 (P29650; physiological direction left-to-right; by similarity)
- Polypterus ornatipinnis (Ornate bichir): mt-co1 (Q95911; physiological direction left-to-right; by similarity); mt-co3 (Q95914; physiological direction left-to-right; by similarity); mt-co2 (Q96183; physiological direction left-to-right; by similarity)
- Polypterus sp. (Bichir): mt-co1 (P29651; physiological direction left-to-right; by similarity); mt-co2 (P29661; physiological direction left-to-right; by similarity)
- Pomoxis nigromaculatus (Black crappie) (Cantharus nigromaculatus): mt-co1 (P29652; physiological direction left-to-right; by similarity)
- Pongo abelii (Sumatran orangutan) (Pongo pygmaeus abelii): MT-CO1 (P92692; physiological direction left-to-right; by similarity); MT-CO2 (P92693; physiological direction left-to-right; by similarity); MT-CO3 (P92696; physiological direction left-to-right; by similarity)
- Pongo pygmaeus (Bornean orangutan): MT-CO2 (Q37605; physiological direction left-to-right; by similarity); MT-CO3 (Q9T9X6; physiological direction left-to-right; by similarity)
- Praomys jacksoni (African forest rat) (Jackson's soft-furred mouse): MT-CO2 (Q38RX1; physiological direction left-to-right; by similarity)
- Praomys taitae (Taita hill rat): MT-CO2 (Q38RW8; physiological direction left-to-right; by similarity)
- Praomys tullbergi (Tullberg's soft-furred rat): MT-CO2 (Q38RW5; physiological direction left-to-right; by similarity)
- Propithecus tattersalli (Golden-crowned Sifaka) (Tattersall's sifaka): MT-CO2 (P98042; physiological direction left-to-right; by similarity)
- Prototheca wickerhamii: COX1 (Q05143; physiological direction left-to-right; by similarity); COX3 (Q37620; physiological direction left-to-right; by similarity)
- Pylaiella littoralis (Seaweed) (Conferva littoralis): COX3 (Q37600; physiological direction left-to-right; by similarity)
- Pyricularia grisea (Crabgrass-specific blast fungus) (Magnaporthe grisea): COX3 (Q95840; physiological direction left-to-right; by similarity)
- Raphanus sativus (Radish) (Raphanus raphanistrum var. sativus): COX1 (P60621; physiological direction left-to-right; by similarity)
- Raphicerus campestris (Steenbok): MT-CO3 (O47696; physiological direction left-to-right; by similarity)
- Raphicerus melanotis (Cape grysbok): MT-CO3 (O47697; physiological direction left-to-right; by similarity)
- Rattus norvegicus (Rat): Mt-co2 (P00406; physiological direction left-to-right; by similarity); Mt-co1 (P05503; physiological direction left-to-right; by similarity); Mt-co3 (P05505; physiological direction left-to-right; by similarity)
- Rhabdomys pumilio (Four-striped grass mouse): MT-CO2 (Q38RV6; physiological direction left-to-right; by similarity)
- Rhea americana (Greater rhea) (Common rhea): MT-CO1 (O03546; physiological direction left-to-right; by similarity); MT-CO2 (O03893; physiological direction left-to-right; by similarity)
- Rhinoceros unicornis (Greater Indian rhinoceros): MT-CO1 (Q96062; physiological direction left-to-right; by similarity); MT-CO3 (Q96065; physiological direction left-to-right; by similarity); MT-CO2 (Q96190; physiological direction left-to-right; by similarity)
- Rhinolophus darlingi (Darling's horseshoe bat): MT-CO2 (Q37643; physiological direction left-to-right; by similarity)
- Rhipicephalus sanguineus (Brown dog tick) (Ixodes sanguineus): COI (O99818; physiological direction left-to-right; by similarity); COII (O99819; physiological direction left-to-right; by similarity); COIII (O99822; physiological direction left-to-right; by similarity)
- Rhizobium leguminosarum: ctaD (Q08855)
- Rhizobium meliloti (strain 1021) (Ensifer meliloti) (Sinorhizobium meliloti): fixN (Q05572)
- Rhizopus stolonifer (Rhizopus nigricans): COX3 (P80441; physiological direction left-to-right; by similarity)
- Rhodobacter capsulatus (Rhodopseudomonas capsulata): ctaD (P98059)
- Rhynchomys isarogensis (Isarog shrew rat): MT-CO2 (Q38RV3; physiological direction left-to-right; by similarity)
- Rickettsia bellii (strain RML369-C): ctaE (Q1RHH9); ctaD (Q1RI42); ctaC (Q1RI44)
- Rickettsia conorii (strain ATCC VR-613 / Malish 7): ctaC (Q92I65); ctaD (Q92I67); ctaE (Q92J29)
- Rickettsia felis (strain ATCC VR-1525 / URRWXCal2) (Rickettsia azadi): ctaE (Q4UKK0); ctaC (Q4ULU3); ctaD (Q4ULU5)
- Rickettsia prowazekii (strain Madrid E): ctaD (O54069); ctaC (Q9ZDC6); ctaE (Q9ZDX3)
- Rousettus leschenaultii (Leschenault's rousette) (Pteropus leschenaultii): MT-CO2 (Q37649; physiological direction left-to-right; by similarity)
- Rusa unicolor (Sambar) (Cervus unicolor): MT-CO2 (Q37440; physiological direction left-to-right; by similarity)
- Saccharomyces paradoxus (Yeast) (Saccharomyces douglasii): COXI (P98001; physiological direction left-to-right; by similarity)
- Salmo salar (Atlantic salmon): mt-co3 (Q36860; physiological direction left-to-right; by similarity); mt-co2 (Q37677; physiological direction left-to-right; by similarity); mt-co1 (Q9ZZM6; physiological direction left-to-right; by similarity)
- Salmo trutta (Brown trout): mt-co1 (P29653; physiological direction left-to-right; by similarity)
- Scaphirhynchus platorynchus (Shovelnose sturgeon) (Acipenser platorynchus): mt-co1 (P29654; physiological direction left-to-right; by similarity); mt-co2 (P29662; physiological direction left-to-right; by similarity)
- Schistocerca gregaria (Desert locust) (Gryllus gregarius): COII (P29878; physiological direction left-to-right; by similarity)
- Schizophyllum commune (Split gill fungus): COIII (P14058; physiological direction left-to-right; by similarity)
- Schizosaccharomyces pombe (strain 972 / ATCC 24843) (Fission yeast): cox1 (P07657; physiological direction left-to-right; by similarity); cox3 (P14575; physiological direction left-to-right; by similarity); cox2 (P21534; physiological direction left-to-right; by similarity)
- Sciurus carolinensis (Eastern gray squirrel): MT-CO2 (P50691; physiological direction left-to-right; by similarity)
- Scyliorhinus canicula (Small-spotted catshark) (Squalus canicula): MT-CO1 (O79403; physiological direction left-to-right; by similarity); MT-CO2 (O79404; physiological direction left-to-right; by similarity); MT-CO3 (O79407; physiological direction left-to-right; by similarity)
- Sepia officinalis (Common cuttlefish): COI (Q8WEW3; physiological direction left-to-right; by similarity)
- Simulium vittatum (Striped black fly): COII (P98021; physiological direction left-to-right; by similarity)
- Sitophilus granarius (Granary weevil) (Curculio granarius): COII (P29879; physiological direction left-to-right; by similarity)
- Solanum tuberosum (Potato): COX2 (P80498; physiological direction left-to-right; by similarity)
- Sorghum bicolor (Sorghum) (Sorghum vulgare): COX1 (P05502; physiological direction left-to-right; by similarity)
- Speothos venaticus (Bush dog): MT-CO2 (O47679; physiological direction left-to-right; by similarity)
- Spodoptera frugiperda (Fall armyworm): COIII (Q35826; physiological direction left-to-right; by similarity)
- Squalus acanthias (Spiny dogfish): MT-CO3 (Q9ZZ48; physiological direction left-to-right; by similarity); MT-CO2 (Q9ZZ51; physiological direction left-to-right; by similarity); MT-CO1 (Q9ZZ52; physiological direction left-to-right; by similarity)
- Streptomyces avermitilis (strain ATCC 31267 / DSM 46492 / JCM 5070 / NBRC 14893 / NCIMB 12804 / NRRL 8165 / MA-4680): ctaD2 (Q828X4); ctaE (Q82AK5); ctaF (Q82AK8); ctaD1 (Q82AK9); ctaC (Q82AL0)
- Streptomyces coelicolor (strain ATCC BAA-471 / A3(2) / M145): ctaD2 (Q9K451); ctaE (Q9X809); ctaF (Q9X812); ctaD1 (Q9X813); ctaC (Q9X814)
- Strigomonas oncopelti (Parasitic flagellate) (Crithidia oncopelti): COI (P98003; physiological direction left-to-right; by similarity)
- Strongylocentrotus purpuratus (Purple sea urchin): COI (P15544; physiological direction left-to-right; by similarity); COII (P15545; physiological direction left-to-right; by similarity); COIII (P15546; physiological direction left-to-right; by similarity)
- Struthio camelus (Common ostrich): MT-CO1 (O21399; physiological direction left-to-right; by similarity); MT-CO2 (O21400; physiological direction left-to-right; by similarity); MT-CO3 (O21403; physiological direction left-to-right; by similarity)
- Stutzerimonas stutzeri (Pseudomonas stutzeri): ccoN1 (D9IA43; curator inference)
- Sundamys muelleri (Mueller's giant sunda rat): MT-CO2 (Q38RU7; physiological direction left-to-right; by similarity)
- Sus scrofa (Pig): MT-CO1 (O79876; physiological direction left-to-right; by similarity); MT-CO2 (P50667; physiological direction left-to-right; by similarity); MT-CO3 (Q35916; physiological direction left-to-right; by similarity)
- Sympetrum striolatum (Common darter dragonfly) (Libellula striolata): COII (P29880; physiological direction left-to-right; by similarity)
- Symphalangus syndactylus (Siamang) (Hylobates syndactylus): MT-CO2 (P25312; physiological direction left-to-right; by similarity); MT-CO1 (Q34800; physiological direction left-to-right; by similarity)
- Syncerus caffer (African buffalo): MT-CO3 (O47690; physiological direction left-to-right; by similarity); MT-CO2 (P50675; physiological direction left-to-right; by similarity)
- Synechocystis sp. (strain ATCC 27184 / PCC 6803 / Kazusa): ctaD (Q06473); ctaC (Q06474); ctaE (Q06475)
- Tachyglossus aculeatus aculeatus (Southeast Australian short-beaked echidna): MT-CO3 (Q8W9G7; physiological direction left-to-right; by similarity)
- Tachyoryctes splendens (East African mole rat): MT-CO2 (Q37691; physiological direction left-to-right; by similarity)
- Tamias amoenus (Yellow-pine chipmunk) (Neotamias amoenus): MT-CO2 (Q7IZ21; physiological direction left-to-right; by similarity)
- Tamias canipes (Gray-footed chipmunk): MT-CO2 (Q7IZ15; physiological direction left-to-right; by similarity)
- Tamias dorsalis (Cliff chipmunk) (Eutamias dorsalis): MT-CO2 (Q7IZ11; physiological direction left-to-right; by similarity)
- Tamias merriami (Merriam's chipmunk) (Neotamias merriami): MT-CO2 (Q7IZ08; physiological direction left-to-right; by similarity)
- Tamias palmeri (Palmer's chipmunk) (Neotamias palmeri): MT-CO2 (Q7IZ01; physiological direction left-to-right; by similarity)
- Tamias quadrimaculatus (Long-eared chipmunk) (Neotamias quadrimaculatus): MT-CO2 (Q9G5S9; physiological direction left-to-right; by similarity)
- Tamias rufus (Hopi chipmunk) (Neotamias rufus): MT-CO2 (Q9G1N5; physiological direction left-to-right; by similarity)
- Tamias sonomae (Sonoma chipmunk) (Neotamias sonomae): MT-CO2 (Q9G0U1; physiological direction left-to-right; by similarity)
- Tamias townsendii (Townsend's chipmunk) (Neotamias townsendii): MT-CO2 (Q9G185; physiological direction left-to-right; by similarity)
- Taterillus emini (Emin's gerbil): MT-CO2 (Q38S53; physiological direction left-to-right; by similarity)
- Tetrahymena pyriformis: COI (P11947; physiological direction left-to-right; by similarity)
- Tetraodon nigroviridis (Spotted green pufferfish) (Chelonodon nigroviridis): mt-co3 (Q4JQI1; physiological direction left-to-right; by similarity); mt-co2 (Q4JQI4; physiological direction left-to-right; by similarity); mt-co1 (Q4JQI5; physiological direction left-to-right; by similarity)
- Theileria annulata: MT-CO3 (Q37679; physiological direction left-to-right; by similarity); MT-CO1 (Q4UJ69; physiological direction left-to-right; by similarity)
- Theileria parva (East coast fever infection agent): MT-CO1 (Q36097; physiological direction left-to-right; by similarity); MT-CO3 (Q36098; physiological direction left-to-right; by similarity)
- Thermostichus vulcanus (Synechococcus vulcanus): ctaD (P50676); ctaE (P50677); ctaC (P98054)
- Thermus thermophilus: cbaB (P98052); cbaA (Q56408)
- Thermus thermophilus (strain ATCC 27634 / DSM 579 / HB8): cbaD (P82543); caaA (P98005); cbaA (Q5SJ79); cbaB (Q5SJ80)
- Theropithecus gelada (Gelada baboon): MT-CO2 (P98044; physiological direction left-to-right; by similarity)
- Thunnus obesus (Bigeye tuna): (P80980); (P80981)
- Tinamus major (Great tinamou) (Tetrao major): MT-CO1 (O03554; physiological direction left-to-right; by similarity); MT-CO2 (O03895; physiological direction left-to-right; by similarity)
- Tragelaphus imberbis (Lesser kudu): MT-CO3 (O47685; physiological direction left-to-right; by similarity); MT-CO2 (Q37685; physiological direction left-to-right; by similarity)
- Tragelaphus oryx (Eland) (Taurotragus oryx): MT-CO3 (O47686; physiological direction left-to-right; by similarity)
- Tragelaphus scriptus (Bushbuck): MT-CO3 (O47687; physiological direction left-to-right; by similarity)
- Tragelaphus spekii (Sitatunga): MT-CO3 (O47688; physiological direction left-to-right; by similarity)
- Tragelaphus strepsiceros (Greater kudu): MT-CO3 (O47689; physiological direction left-to-right; by similarity)
- Trichophyton rubrum (Athlete's foot fungus) (Epidermophyton rubrum): COX1 (Q01555; physiological direction left-to-right; by similarity); COX2 (Q01556; physiological direction left-to-right; by similarity); COXIII (Q36837; physiological direction left-to-right; by similarity)
- Triticum aestivum (Wheat): COX2 (P00413; physiological direction left-to-right; by similarity); COX3 (P15953; physiological direction left-to-right; by similarity); COX1 (P68539; physiological direction left-to-right; by similarity)
- Trypanoplasma borreli: COIII (Q37355; physiological direction left-to-right; by similarity)
- Trypanosoma brucei brucei: COXI (P04371; physiological direction left-to-right; by similarity); COXII (P04372; physiological direction left-to-right; by similarity)
- Trypanosoma cruzi: COXII (P98023; physiological direction left-to-right; by similarity)
- Tupaia glis (Common tree shrew) (Sorex glis): MT-CO2 (Q37684; physiological direction left-to-right; by similarity)
- Urocyon cinereoargenteus (Gray fox): MT-CO2 (O48276; physiological direction left-to-right; by similarity)
- Uromys caudimaculatus (Giant white-tailed rat): MT-CO2 (Q38RU4; physiological direction left-to-right; by similarity)
- Vanderwaltozyma polyspora (strain ATCC 22028 / DSM 70294 / BCRC 21397 / CBS 2163 / NBRC 10782 / NRRL Y-8283 / UCD 57-17) (Kluyveromyces polysporus): COX3 (A6H4Q3; physiological direction left-to-right; by similarity); COX2 (A6H4Q5; physiological direction left-to-right; by similarity); COX1 (A6H4Q6; physiological direction left-to-right; by similarity)
- Varecia variegata (Black-and-white ruffed lemur) (Lemur macaco variegatus): MT-CO2 (P98047; physiological direction left-to-right; by similarity)
- Vicia faba (Broad bean) (Faba vulgaris): COX3 (Q03227; physiological direction left-to-right; by similarity)
- Vigna unguiculata (Cowpea): COX2 (P32646; physiological direction left-to-right; by similarity)
- Vulpes corsac (Corsac fox): MT-CO2 (Q539C6; physiological direction left-to-right; by similarity)
- Vulpes macrotis (Kit fox): MT-CO2 (O47680; physiological direction left-to-right; by similarity)
- Vulpes vulpes (Red fox): MT-CO2 (O47681; physiological direction left-to-right; by similarity)
- Vulpes zerda (Fennec fox) (Fennecus zerda): MT-CO2 (O47673; physiological direction left-to-right; by similarity)
- Wickerhamomyces canadensis (Yeast) (Pichia canadensis): COX1 (P48868; physiological direction left-to-right; by similarity); COX2 (P48871; physiological direction left-to-right; by similarity); COX3 (P48874; physiological direction left-to-right; by similarity)
- Williopsis mrakii (Yeast) (Cyberlindnera mrakii): COX2 (P47918; physiological direction left-to-right; by similarity)
- Williopsis saturnus (Yeast) (Cyberlindnera saturnus): COX2 (P06029; physiological direction left-to-right; by similarity)
- Xenopus laevis (African clawed frog): mt-co1 (P00398; physiological direction left-to-right; by similarity); mt-co2 (P00407; physiological direction left-to-right; by similarity); mt-co3 (P00419; physiological direction left-to-right; by similarity)
- Yarrowia lipolytica (strain CLIB 122 / E 150) (Yeast) (Candida lipolytica): COX2 (Q9B6D5; physiological direction left-to-right; by similarity); COX3 (Q9B6D8; physiological direction left-to-right; by similarity); COX1 (Q9B6E7; physiological direction left-to-right; by similarity)
- Yponomeuta malinellus (European small ermine moth) (Apple ermine moth): COII (P98048; physiological direction left-to-right; by similarity)
- Zancudomyces culisetae (Gut fungus) (Smittium culisetae): cox2 (Q3T4C0; physiological direction left-to-right; by similarity)
- Zea mays (Maize): COX2 (P00412; physiological direction left-to-right; by similarity); COX1 (P08742; physiological direction left-to-right; by similarity); COX3 (P09138; physiological direction left-to-right; by similarity)
- Zelotomys hildegardeae (Hildegarde's broad-headed mouse): MT-CO2 (Q38RU1; physiological direction left-to-right; by similarity)
- Zootermopsis angusticollis (Pacific dampwood termite) (Termopsis angusticollis): COII (P29881; physiological direction left-to-right; by similarity)
- Zygogeomys trichopus (Michoacan pocket gopher): MT-CO1 (Q6EGH7; physiological direction left-to-right; by similarity)

Literature: PMID:13787372, PMID:13787373

Enzyme classification: EC 7.1.1.9, cytochrome-c oxidase
Gene Ontology function: GO:0004129 cytochrome-c oxidase activity
Cross-references: MetaCyc CYTOCHROME-C-OXIDASE-RXN; KEGG R00081
Rhea entry RHEA:11436. (part 2 of 2)
